# BPSS1200 regulon

Organism: Burkholderia xenovorans LB400
Source: RegPrecise 3
Regulator type: Transcription factor
Size: 3 genes in 1 operons
Method: comparative genomics reconstruction; positions are relative to the first gene's start codon

Regulated operons:
- PF02627-PF02525-PF07883. Site: AGTGGTTAC-(15)-ACTGGTCAT-(5)-GAGTCCAAT at -109 (score 11). Genes: PF02627 (Bxe_B1427): 4-carboxymuconolactone decarboxylase domain/alkylhydroperoxidase AhpD family core domain protein; PF02525 (Bxe_B1426): FMN-dependent NADH-azoreductase; PF07883 (Bxe_B1425): Cupin 2, conserved barrel.

Regulator family: GntR/MocR
Regulator locus tag: Bxe_B0760
Regulog: BPSS1200 - Burkholderia
